EC 2.4.2.53: undecaprenyl-phosphate 4-deoxy-4-formamido-L-arabinose transferase (BRENDA)
Synonyms: ArnC, PmrF, polymyxin resistance protein F
KEGG pathways: Amino sugar and nucleotide sugar metabolism
MetaCyc pathways: polymyxin resistance

Breazeale, S.D.; Ribeiro, A.A.; Raetz, C.R. Oxidative decarboxylation of UDP-glucuronic acid in extracts of polymyxin-resistant Escherichia coli. Origin of lipid a species modified with 4-amino-4-deoxy-L-arabinose (2001), J. Biol. Chem., 277, 2886-2896.
Organisms: Escherichia coli
Function: physiological function (enzyme participates in the biosynthesis of UDP-4-amino-4-deoxy-L-arabinose from UDP-GlcA in polymyxin-resistant Escherichia coli)

Breazeale, S.D.; Ribeiro, A.A.; McClerren, A.L.; Raetz, C.R. A formyltransferase required for polymyxin resistance in Escherichia coli and the modification of lipid A with 4-Amino-4-deoxy-L-arabinose. Identification and function oF UDP-4-deoxy-4-formamido-L-arabinose (2005), J. Biol. Chem., 280, 14154-14167.
Organisms: Escherichia coli
Substrates and products: UDP-4-deoxy-4-formamido-beta-L-arabinopyranose + ditrans,polycis-undecaprenyl phosphate -> UDP + 4-deoxy-4-formamido-alpha-L-arabinopyranosyl ditrans,polycis-undecaprenyl phosphate
Function: physiological function (enzyme takes part in the biosynthesis of UDP-4-amino-4-deoxy-L-arabinose in polymyxin-resistant Escherichia coli. The N-formylation of UDP-4-amino-4-deoxy-L-arabinose is an obligatory step in the biosynthesis of 4-amino-4-deoxy-L-arabinose-modified lipid A in polymyxin-resistant mutants. Only the formylated sugar nucleotide is converted in vitro to an undecaprenyl phosphate-linked form by the enzyme ArnC. Because the L-Ara4N unit attached to lipid A is not derivatized with a formyl group, a deformylase must be acting later in the pathway)
Names used: ArnC

Marceau, M.; Sebbane, F.; Ewann, F.; Collyn, F.; Lindner, B.; Campos, M.A.; Bengoechea, J.A.; Simonet, M. The pmrF polymyxin-resistance operon of Yersinia pseudotuberculosis is upregulated by the PhoP-PhoQ two-component system but not by PmrA-PmrB, and is not required for virulence (2004), Microbiology, 150, 3947-3957.
Organisms: Yersinia pseudotuberculosis
Protein: arnC (Q93PD9)
Function: physiological function (pmrF inactivation in Yersinia pseudotuberculosis has no effect on bacterial virulence in the mouse)
Expression: pmrF expression is independent of polymyxin resistance proteins PmrA-PmrB in Yersinia pseudotuberculosis, with the response regulator PhoP interacting directly with the pmrF operon promoter region; up-regulated (low Mg2+/Ca2+ concentration of 1 mM and a pH decrease from 8 to 6 both induce polymyxin resistance. Transcription of the pmrF operon in Yersinia pseudotuberculosis increases accordingly, by a factor of 7 and 2.5 for the Mg2+/Ca2+ ion starvation and acidic pH conditions, respectively)
Names used: PmrF; polymyxin resistance protein F